Scheme of EGFR/TLR4 signaling cascades likely involved in altering cholangiocyte proliferation and migration under the influence of the excretory–secretory product of O
The EGFR Signaling Pathway Is Involved in the Biliary Intraepithelial Neoplasia Associated with Liver Fluke Infection. Dmitry Ponomarev, et al. Pathogens. 2025 Jul;14(7). PMC12298937, F7

Scheme of EGFR/TLR4 signaling cascades likely involved in altering cholangiocyte proliferation and migration under the influence of the excretory–secretory product of O. felineus. Two main proposed pathways for EGFR activation are presented. The direct pathway of EGFR activation: O. felineus ESP potentially interacts with EGFR, causing activation of downstream PI3K/AKT and Ras/ERK1/3 signaling pathways followed by stimulation of angiogenesis, cell survival, cell proliferation, and migration. Alternatively, MMPs can be activated via TLR4-associated pathways, followed by the release of various EGFR ligands. These ligands then bind to EGFR. Marimastat inhibits MMP activity through direct binding, preventing the release of EGFR ligands. EGFR inhibitor can block EGFR activation, preventing its effects on cells. The scheme was prepared using GIMP 2.10 (https://www.gimp.org/) (accessed on 20 June 2025)

Text mining of the figure suggests these Homo sapiens genes: EGFR, TLR4, TIRAP, MYD88, AKT1, AKT3
